DEK (DEK oncogene)
Signalling relations curated in SPIKE. Organism: Homo sapiens.

Interacts with: DBP [PMID 15140983]; TFAP2A (IP) [PMID 16189514]; AP2A1 (IP) [PMID 16189514]; H2BC15 (Y2H) [PMID 17145710]; H4C9 (Y2H) [PMID 17145710]; DAXX (Y2H) [PMID 17145710]; HDAC2 (Y2H) [PMID 17145710]